GLDN (Homo sapiens): relations recorded in Comparative Toxicogenomics Database
Gene-to-gene relations here were derived automatically, often by joining two papers through a shared chemical. They need not mean that one gene acts on the other.

GLDN has its expression controlled by NOG [PMID 27188386].
GLDN is affected by (+)-catechin [PMID 24763279]; 2,3,7,8-tetrachlorodibenzodioxine [PMID 20106945]; Aflatoxin B2 alpha [PMID 30157460]; Arsenic [PMID 25304211]; CGP 52608 [PMID 28238834]; N(alpha)-methyl-L-tryptophan [PMID 31054353]; S-(1,2-dichlorovinyl)-L-cysteine [PMID 35811015]; belinostat [PMID 27188386]; benzo[a]pyrene [PMID 27901495, 30157460]; beta-naphthoflavone [PMID 32858204]; bisphenol A [PMID 27685785, 35598803]; carbamazepine [PMID 25979313]; cyclosporin A [PMID 27989131]; deoxynivalenol [PMID 31863870]; dorsomorphin [PMID 27188386]; doxorubicin [PMID 29803840]; entinostat [PMID 27188386]; ethanol [PMID 23378141]; ethylparaben [PMID 37690743]; folic acid [PMID 23378141]; iron dichloride [PMID 35984750]; lipopolysaccharide [PMID 35811015]; phenylmercury acetate [PMID 27188386]; valproic acid [PMID 28001369]; vorinostat [PMID 27188386].
GLDN is in a complex with RORA.